Organism: Methylobacillus flagellatus (strain ATCC 51484 / DSM 6875 / VKM B-1610 / KT)

Sub-pathway: ADP-L-glycero-beta-D-manno-heptose from D-glycero-beta-D-manno-heptose 7-phosphate
Step 1 of 4: Bifunctional protein HldE, gene hldE (Mfla_0769), UniProt Q1H3A0, EC 2.7.1.167, 2.7.7.70
  D-glycero-beta-D-manno-heptose 7-phosphate + ATP = D-glycero-beta-D-manno-heptose 1,7-bisphosphate + ADP + H(+) [RHEA:27473]
  D-glycero-beta-D-manno-heptose 1-phosphate + ATP + H(+) = ADP-D-glycero-beta-D-manno-heptose + diphosphate [RHEA:27465]
  Function: Catalyzes the phosphorylation of D-glycero-D-manno-heptose 7-phosphate at the C-1 position to selectively form D-glycero-beta-D-manno-heptose-1,7-bisphosphate.
  Function: Catalyzes the ADP transfer from ATP to D-glycero-beta-D-manno-heptose 1-phosphate, yielding ADP-D-glycero-beta-D-manno-heptose.
  Evidence for the pathway: by sequence model
Step 3 of 4: Bifunctional protein HldE, gene hldE (Mfla_0769), UniProt Q1H3A0, EC 2.7.1.167, 2.7.7.70
  D-glycero-beta-D-manno-heptose 7-phosphate + ATP = D-glycero-beta-D-manno-heptose 1,7-bisphosphate + ADP + H(+) [RHEA:27473]
  D-glycero-beta-D-manno-heptose 1-phosphate + ATP + H(+) = ADP-D-glycero-beta-D-manno-heptose + diphosphate [RHEA:27465]
  Evidence for the pathway: by sequence model

Pathway: ADP-L-glycero-beta-D-manno-heptose biosynthesis (nucleotide-sugar biosynthesis) in Methylobacillus flagellatus (strain ATCC 51484 / DSM 6875 / VKM B-1610 / KT).
